Pathway figure: High Glucose-Induced Cardiomyocyte Damage Involves Interplay between Endothelin ET-1/ETA/ETB Receptor and mTOR Pathway
Paper: High Glucose-Induced Cardiomyocyte Damage Involves Interplay between Endothelin ET-1/ETA/ETB Receptor and mTOR Pathway. Sudhir Pandey, et al. Int J Mol Sci. 2022 Nov;23(22):13816. PMC9699386, F5
Possible Homo sapiens genes, matched automatically to the figure's text: BAX, FOS, MTOR, C2

Caption: Schematic representing the interplay between ET-1/ETA/ETB receptor and mTOR signaling under HG conditions in H9c2 cells. HG treatment leads to increased production of ROS, mitochondrial damage, decreased expression of survival markers, and increased expression of apoptosis markers. These HG-induced cardiomyocyte damages were ameliorated by inhibition of endothelin receptors ETA-R alone, both ETA-R/ETB-R, or partial suppression of mTOR complex. HG: High glucose; ROS: Reactive oxygen species; ET-1: Endothelin-1; siRap: silencing Raptor; siRic: silencing Rictor.
